Reaction: L-threonate + H(+) = 4-Hydroxy-2-oxobutanoic acid + H2O
Mass and charge balanced.

The same reaction in each source database:
- SABIO-RK: Threonate = H2O + 4-Hydroxy-2-oxobutanoic acid

Names: dihydroxy-acid dehydratase
EC numbers: 4.2.1.9 (dihydroxy-acid dehydratase)
Source identifiers: SABIO-RK 13976
MetaNetX MNXR141642
